MNXR157463: Folylpolyglutamate Synthetase (Dhf)

Reaction: H(+) (MNXM1) + ADP (MNXM40333) + Pentaglutamyl folate (DHF) (MNXM4080) + phosphate (MNXM9) + 3 H2O (WATER) = 7,8-dihydrofolate (MNXM281) + ATP (MNXM3) + 4 L-glutamate (MNXM741173)
Mass and charge balanced.

The same reaction in each source database:
- BiGG FPGS4_1 (Folylpolyglutamate Synthetase (Dhf)): ADP C10H12N5O10P2 + H+ + 3 H2O H2O + Phosphate + Pentaglutamyl folate (DHF) = ATP C10H12N5O13P3 + 7,8-Dihydrofolate + 4 L-Glutamate
- BiGG FPGS4m_1 (Folylpolyglutamate Synthetase (Dhf), Mitochondrial): ADP C10H12N5O10P2 + 3 H2O H2O + H+ + Phosphate + Pentaglutamyl folate (DHF) = ATP C10H12N5O13P3 + 7,8-Dihydrofolate + 4 L-Glutamate
